Phospholipid metabolism in Francisella tularensis subsp. novicida (strain ATCC 15482 / CCUG 33449 / U112)

Class: Lipid metabolism

Member: Phosphate acyltransferase, gene plsX (FTN_1336), UniProt A0Q7J6, EC 2.3.1.274
  a fatty acyl-[ACP] + phosphate = an acyl phosphate + holo-[ACP] [RHEA:42292]
  Location: Cytoplasm
  Function: Catalyzes the reversible formation of acyl-phosphate (acyl-PO(4)) from acyl-[acyl-carrier-protein] (acyl-ACP). This enzyme utilizes acyl-ACP as fatty acyl donor, but not acyl-CoA.
  Evidence for the pathway: by sequence model
Member: Glycerol-3-phosphate acyltransferase, gene plsY (FTN_1105), UniProt A0Q6X6, EC 2.3.1.275
  an acyl phosphate + sn-glycerol 3-phosphate = a 1-acyl-sn-glycero-3-phosphate + phosphate [RHEA:34075]
  Location: Cell inner membrane; Multi-pass membrane protein
  Function: Catalyzes the transfer of an acyl group from acyl-phosphate (acyl-PO(4)) to glycerol-3-phosphate (G3P) to form lysophosphatidic acid (LPA). This enzyme utilizes acyl-phosphate as fatty acyl donor, but not acyl-CoA or acyl-ACP.
  Evidence for the pathway: by sequence model
